Organism: Homo sapiens
Source: CORUM
Cell line: HeLa cells; in vitro
Purification: coimmunoprecipitation; far western blotting; affinity technology
Reference: PMID 15916961

Subunits (3):
- CDH1 (cadherin 1): Cadherin-1
- CDC27 (cell division cycle 27): Cell division cycle protein 27 homolog
- CDC20 (cell division cycle 20): Cell division cycle protein 20 homolog

Complex: CDC20-CDC27-CDH1 complex
Cdc27 is required for the association of Cdc20 and Cdh1.
Functions: mitotic cell cycle; anaphase-promoting complex; anaphase
